Text mining of the figure suggests these Homo sapiens genes: FGFR3, DAPK1, CCND1, MDM2, CDK4, E2F3, E2F2, E2F1, ERBB2, EGFR, EGF

Caption: Interactions between miRNAs (triangles) and mRNAs (boxes), which have a Jaccard-index ≥0.4 that exhibit a negative correlation, i.e. ρ≤−0.4, between the normalized miRNA and mRNA expression values for at least one experimental group, are shown (blue edges). The black edges indicated the general signal cascade adopted from KEGG bladder cancer pathway. Mean expression status of the analysed miRNA-mRNA interactions are indicated (red indicates up regulation and green down regulation).
Paper: A New Algorithm for Integrated Analysis of miRNA-mRNA Interactions Based on Individual Classification Reveals Insights into Bladder Cancer. Nikolai Hecker, et al. PLoS One. 2013;8(5):e64543. PMC3663800, Figure 8
Pathway figure: New Algorithm for Integrated Analysis of miRNA-mRNA Interactions Based on Individual Classification Reveals Insights into Bladder Cancer
